A compound

[Properties]
- Formula: C23H33NO
- Exact mass: 339.2562
- Mol weight: 339.5142

This compound is Evocarpine.
KEGG compound C16956

[Cross-references]
- PubChem: 96023443
- ChEBI: 80821
- KNApSAcK: C00026424
- NIKKAJI: J117.919E
